Pathway figure: Intrinsic apoptosis pathway
Paper: The suppression of apoptosis by α-herpesvirus. Yu You, et al. Cell Death Dis. 2017 Apr;8(4):e2749. PMC5477576, F4
Text mining of the figure suggests these Homo sapiens genes: BAD, BID, BAX, EIF2A, TRAF2

Caption: The intrinsic apoptosis pathway. The intrinsic apoptotic pathway is triggered by intracellular stimuli. (a) Intracellular apoptotic stimuli upregulate the pro-apoptotic Bcl-2 family of proteins, such as Bax, Bid, Bak and Bad, leading to the mitochondrial release of cytochrome C, which binds to Apaf-1. The replacement of ADP by dATP/ATP in Apaf-1 triggers the formation of a heptameric apoptosome, which assembles with procaspase-9 to form the holo-apoptosome. The Apaf-1 apoptosome catalyses the cleavage and activation of procaspase-9, which triggers the caspase cascade, and the activation of caspase-3 and caspase-7 leads to eventual apoptosis. (b) Under ER stress, three upstream signalling proteins – IRE1, PERK and ATF6 – are activated, thus leading to a cascade of activity that induces apoptosis. (b1) The ER releases Ca2+ from the ER lumen into the cytoplasm, which triggers apoptosis by activating the calcium-sensing kinase CaMKII. Then, CaMKII activates procaspase, which in turn triggers caspase cascade activation. (b2) The prolonged activation of IRE1 can promote apoptosis. Phosphorylated IRE1 recruits TRAF2 (TNF receptor-associated factor 2) and triggers a cascade of phosphorylation events, such as the activation of ASK1 (apoptosis signalling kinase 1), which ultimately phosphorylates and activates JNK. Then, JNK phosphorylation activates pro-apoptotic Bim and blocks anti-apoptotic Bcl-2. (b3) The homomultimerization and autophosphorylation of PERK leads to eIF-2α (eukaryotic translation initiation factor 2α) phosphorylation, which increases the translation of ATF4 (activating transcription factor-4). Then, ATF4 upregulates the expression of CHOP (C/EBP-homologous protein), which promotes apoptosis through two of the major cell death pathways – the IP3R–Ca2+–CaMKII pathway and the Bcl-2 family member pathway (some inspiration came from these articles, , , , , )
